pax7b (ZFIN:ZDB-GENE-080917-54)
GO-CAM causal activity model. Organism: Danio rerio.

Annotated activities:
- pax7b acts causally upstream of or within regulation of xanthophore differentiation [genetic interaction: PMID 27053658]
- pax7b acts causally upstream of or within wound healing [genetic interaction: PMID 28279710]
Other statements:
- pax7b (located in nucleus) [direct assay: PMID 18417109]